Relations of Homo sapiens CCDC15 in Comparative Toxicogenomics Database, through Pathway Commons
Gene-to-gene relations here were derived automatically, often by joining two papers through a shared chemical. They need not mean that one gene acts on the other.

CCDC15 is affected by 17beta-hydroxy-5alpha-androstan-3-one [PMID 29581250]; 2,3,7,8-tetrachlorodibenzodioxine [PMID 20106945, 21632981]; 2-methylcholine [PMID 21179406]; CGP 52608 [PMID 28238834]; Lactic Acid [PMID 30851411]; N(alpha)-methyl-L-tryptophan [PMID 31054353]; Resveratrol [PMID 23557933]; aflatoxin B1 [PMID 27153756]; azathioprine [PMID 22623647]; benzo[a]pyrene [PMID 32234424]; bisphenol A [PMID 29275510]; calcitriol [PMID 21592394]; cisplatin [PMID 27594783]; copper(II) sulfate [PMID 19549813]; cyclosporin A [PMID 20106945, 21632981, 25562108]; cytarabine [PMID 21198554]; ethyl methanesulfonate [PMID 23649840]; formaldehyde [PMID 23649840]; leflunomide [PMID 28988120]; methyl methanesulfonate [PMID 23649840]; methylmercury chloride [PMID 28001369]; potassium chromate [PMID 22714537]; propanal [PMID 26079696]; quercetin [PMID 21632981]; testosterone [PMID 21592394].
CCDC15 is affected by trichostatin A [PMID 24935251]; urethane [PMID 28818685]; valproic acid [PMID 23179753, 23527032, 24935251, 25979313]; vorinostat [PMID 27188386].
CCDC15 is in a complex with RORA.